Biosensing firefly luciferin synthesis in bacteria reveals a cysteine-dependent quinone detoxification route in Coleoptera
Biosensing firefly luciferin synthesis in bacteria reveals a cysteine-dependent quinone detoxification route in Coleoptera. Daniel Rangel de Souza, et al. Sci Rep. 2022;12:14815. PMC9433453, F6

A proposed luciferin biosynthetic pathway as an alternative cysteine-dependent quinone detoxification route departing from the sclerotization and melanization pathways in beetles. The red crosses indicate enzyme deficient pathways that may lead to quinone accumulation and toxicity. Tyr Tyrosinases, Lac Lacases, DDC dopa decarboxylase, aaNAT dopamine N-acetil transferase, DCE dopachrome isomerase.
